# FadP regulon

Organism: Polaromonas naphthalenivorans CJ2
Source: RegPrecise 3
Regulator type: Transcription factor
Size: 13 genes in 4 operons
Method: comparative genomics reconstruction; positions are relative to the first gene's start codon

Regulated operons:
- fadP-acdH-acdB-Pnap_3475-acdA-echH. Site: TAGAACGACCGTTCTT at -31 (score 5.7). Genes: fadP (Pnap_3478): Predicted transcriptional regulator for fatty acid degradation FadP, TetR family; acdH (Pnap_3477): Acyl-CoA dehydrogenase (EC 1.3.99.3); acdB (Pnap_3476): Enoyl-CoA hydratase (EC 4.2.1.17) / 3,2-trans-enoyl-CoA isomerase (EC 5.3.3.8) / 3-hydroxyacyl-CoA dehydrogenase (EC 1.1.1.35); Pnap_3475: hypothetical protein; acdA (Pnap_3474): 3-ketoacyl-CoA thiolase (EC 2.3.1.16) @ Acetyl-CoA acetyltransferase (EC 2.3.1.9); echH (Pnap_3473): Enoyl-CoA hydratase (EC 4.2.1.17).
- etfB-etfA-acdH2-Pnap_1226. Site: TAGAACGACCGTTCTT at -147 (score 5.7). Genes: etfB (Pnap_1223): Electron transfer flavoprotein, beta subunit; etfA (Pnap_1224): Electron transfer flavoprotein, alpha subunit; acdH2 (Pnap_1225): Acyl-CoA dehydrogenase (EC 1.3.99.3); Pnap_1226: Dioxygenases related to 2-nitropropane dioxygenase.
- fadB-fadA. Site: AAGAACGGTCGTACTA at -106 (score 4.9). Genes: fadB (Pnap_1842): Enoyl-CoA hydratase (EC 4.2.1.17) / Delta(3)-cis-delta(2)-trans-enoyl-CoA isomerase (EC 5.3.3.8) / 3-hydroxyacyl-CoA dehydrogenase (EC 1.1.1.35) / 3-hydroxybutyryl-CoA epimerase (EC 5.1.2.3); fadA (Pnap_1843): 3-ketoacyl-CoA thiolase (EC 2.3.1.16).
- Pnap_3655. Site: AAGAACGACCGTTCTA at -41 (score 5.5). Genes: Pnap_3655: FIG026291: Hypothetical periplasmic protein.

Biological process: Fatty acid degradation
Regulator family: TetR
Regulator locus tag: Pnap_3478
Regulog: FadP - Comamonadaceae
